Annexin A2 (ANXA2) in cancer progression
Annexin A2-mediated cancer progression and therapeutic resistance in nasopharyngeal carcinoma. Chang-Yu Chen, et al. J Biomed Sci. 2018;25:30. PMC5877395, Fig. 1

Annexin A2 (ANXA2) in cancer progression. a The ANXA2-3-phosphoglycerate kinase (ANXA2-PGK) complex serves as a primer recognition protein to initiate DNA replication with the support from DNA polymerase alpha, which contributes to cell proliferation. b MIEN1 phosphorylates ANXA2 and supports ANXA2’s binding to actin filaments to modulate cytoskeletal change, thus resulting in cell migration. c ANXA2 initiates the endothelial-mesenchymal transition (EMT) via the Twist/Snail pathway. After initiation of the EMT, cells changed to a mesenchymal-like morphology, and cell junctions dissolved. d The ANXA2 heterotetramer complex links to the plasminogen and tissue plasminogen activator (tPA). After plasminogen is cleaved into plasmin, plasmin activates pro-matrix metalloproteases (MMPs) to become MMPs. MMPs digest the extracellular matrix and fibronectin, thus resulting acceleration of invasion. e ANXA2 increases stemness-related transcription factors (Oct4, Sox2, and Nanog) through the Akt signaling pathway, which activates cancer stem cell formation

Possible Homo sapiens genes, matched automatically to the figure's text: PLG, CDH2, ANXA2, S100A10, SOX2, MIEN1, NANOG
